kaempferol triglucoside biosynthesis

Source: MetaCyc pathway diagram

Identifier: PWY-5348

Processes:
1. kaempferol + UDP-α-D-glucose => UDP + H+ + kaempferol-3-glucoside
   catalysed by: flavonol 3-O-glucosyltransferase (inhibited by 1-fluoro-2,4-dinitrobenzene, Zn2+, 5,5'-dithio-bis-2-nitrobenzoate, Fe2+, 2,4-dinitrobenzenesulfonyl chloride, UDP, tetranitromethane, N-bromosuccinimide, Cu2+, diacetyl, diethylpyrocarbonate); flavonol 3-O-glucosyltransferase (inhibited by UDP); flavonol 3-O-glucosyltransferase; AT4g01070
2. UDP-α-D-glucose + kaempferol-3-glucoside => kaempferol 3-O-β-D-glucosyl-(1->2)-glucoside + UDP + H+
   catalysed by: flavonol 3-O-glucoside glucosyltransferase (inhibited by UDP)
3. UDP-α-D-glucose + kaempferol 3-O-β-D-glucosyl-(1->2)-glucoside => kaempferol 3-O-β-D-glucosyl-(1->2)-glucosyl-(1->2)-β-D-glucoside + UDP
   catalysed by: flavonol 3-O-diglucoside glucosyltransferase (inhibited by UDP)
4. kaempferol 3-O-β-D-glucosyl-(1->2)-glucosyl-(1->2)-β-D-glucoside + 4-coumaroyl-CoA => coenzyme A + kaempferol 3-O-[6-(4-coumaroyl)-β-D-glucosyl-(1->2)-glucosyl-(1->2)-β-D-glucoside
   catalysed by: flavonol 3-O-triglucoside O-coumaroyltransferase
